MNXR197499: reaction in the MetaNetX namespace

Reaction: bis(molybdenum cofactor) (MNXM1101269) + H2O (WATER) = Mo-molybdopterin (MNXM1104368) + molybdopterin (MNXM1365590)
Not balanced or not checked.

The same reaction in each source database:
- MetaCyc RXN-16457: MoO2-molybdopterin cofactor + molybdopterin + H+ => bis(molybdenum cofactor) + H2O
